An enzyme

Reaction:
* [procollagen]-L-proline + 2-oxoglutarate + O2 = [procollagen]-trans-3-hydroxy-L-proline + succinate + CO2

Reactions in KEGG:
* Procollagen L-proline + 2-Oxoglutarate + Oxygen <=> Procollagen trans-3-hydroxy-L-proline + Succinate + CO2 (R03218)

Substrates:
* [procollagen]-L-proline; 2-oxoglutarate; O2

Products:
* [procollagen]-trans-3-hydroxy-L-proline; succinate; CO2

This enzyme is procollagen-proline 3-dioxygenase.
EC 1.14.11.7
Class: Oxidoreductases > Acting on paired donors, with incorporation or reduction of molecular oxygen > With 2-oxoglutarate as one donor, and incorporation of one atom of oxygen into each donor
Systematic name: [procollagen]-L-proline,2-oxoglutarate:oxygen oxidoreductase (3-hydroxylating)
Also called: proline,2-oxoglutarate 3-dioxygenase; prolyl 3-hydroxylase; protocollagen proline 3-hydroxylase; prolyl-4-hydroxyprolyl-glycyl-peptide,2-oxoglutarate:oxygen oxidoreductase, 3-hydroxylating

Comment:
* Requires Fe2+ and ascorbate. The enzyme forms a complex with protein disulfide isomerase, and is located in the endoplasmic reticulum. It modifies proline residues within the procollagen peptide of certain collagen types. The modification is essential for proper collagen triple helix formation.

Orthologs:
* procollagen-proline 3-dioxygenase 2 (P3H2, K22459): human P3H2
* procollagen-proline 3-dioxygenase 1 (P3H1, K08134): human P3H1
* procollagen-proline 3-dioxygenase 3 (P3H3, K22460): human P3H3

History:
* EC 1.14.11.7 created 1981, modified 1983, modified 2017

References:
* Risteli J et al. Prolyl 3-hydroxylase: partial characterization of the enzyme from rat kidney cortex. Eur J Biochem 73:485-92 (1977) PMID:191255
* Risteli J et al. A rapid assay for prolyl 3-hydroxylase activity. Anal Biochem 84:423-31 (1978) PMID:204218
* Vranka JA et al. Prolyl 3-hydroxylase 1, enzyme characterization and identification of a novel family of enzymes. J Biol Chem 279:23615-21 (2004) PMID:15044469
* Tiainen P et al. Characterization of recombinant human prolyl 3-hydroxylase isoenzyme 2, an enzyme modifying the basement membrane collagen IV. J Biol Chem 283:19432-9 (2008) PMID:18487197
